SCO1956 regulon
Streptomyces avermitilis MA-4680, RegPrecise 3

Biological process: Sugar utilization
Regulator family: LacI
Regulator locus tag: SAV_6288
Regulog: SCO1956 - Streptomycetaceae
Regulator type: Transcription factor
Regulation mode: repressor
Size: 2 genes in 1 operons
Method: comparative genomics reconstruction; positions are relative to the first gene's start codon

Regulated operons:
Operon SCO1956-scrK
  Site: AAACGCTTGCGCAAGCGTTT at -100 (score 7.7)
  SCO1956 (SAV_6288): Transcriptional regulator, LacI family
  scrK (SAV_6287): Fructokinase (EC 2.7.1.4)
